ATP-dependent RNA helicase DDX41
KEGG ortholog K13116
Symbol: DDX41, ABS
EC: 5.6.2.7

Pathways
- Cytosolic DNA-sensing pathway (map04623)

Functional classification
- KEGG Orthology (KO) > Brite Hierarchies > Protein families: genetic information processing > Spliceosome
- Enzymes > 5. Isomerases > 5.6  Isomerases altering macromolecular conformation > 5.6.2  Enzymes altering nucleic acid conformation > 5.6.2.7  DEAD-box RNA helicase
- Spliceosome > Complex C > Other components > Complex C specific factors

Genes in model organisms
- Homo sapiens (human): DDX41
- Mus musculus (house mouse): Ddx41
- Drosophila melanogaster (fruit fly): abs
- Caenorhabditis elegans (nematode): sacy-1
- Arabidopsis thaliana (thale cress): AT4G33370, AT5G51280
- Rattus norvegicus (rat): 100912568, Ddx41l1, Ddx41
- Danio rerio (zebrafish): ddx41
- Oryza sativa japonica (Japanese rice): 4328308, OsJ_22496

Cross-references
- GO: 0003724

References
- Zhang Z et al. The helicase DDX41 senses intracellular DNA mediated by the adaptor STING in dendritic cells. Nat Immunol 12:959-65 (2011) PMID:21892174
